A compound

Properties
Formula: C6H4Cl2O4
Exact mass: 209.9487
Mol weight: 211.00

Reactions
this compound <=> 2,4-Dichloro-cis,cis-muconate (R04345, EC 5.5.1.11)
this compound <=> cis-2-Chloro-4-carboxymethylenebut-2-en-1,4-olide + Hydrochloric acid (R10097)

Name of this compound: 2,4-Dichloro-2,5-dihydro-5-oxofuran-2-acetate
KEGG compound C04625
Also called: 3,5-Dichloro-2,5-dihydro-2-oxofuran-5-acetate

Cross-references
PubChem: 7215
NIKKAJI: J2.752.430C
